DTTP biosynthesis in Bacteroides thetaiotaomicron (strain ATCC 29148 / DSM 2079 / JCM 5827 / CCUG 10774 / NCTC 10582 / VPI-5482 / E50)

Class: Pyrimidine metabolism

Member: Thymidylate synthase, gene thyA (BT_2047), UniProt Q8A639, EC 2.1.1.45
  dUMP + (6R)-5,10-methylene-5,6,7,8-tetrahydrofolate = 7,8-dihydrofolate + dTMP [RHEA:12104]
  Location: Cytoplasm
  Function: Catalyzes the reductive methylation of 2'-deoxyuridine-5'-monophosphate (dUMP) to 2'-deoxythymidine-5'-monophosphate (dTMP) while utilizing 5,10-methylenetetrahydrofolate (mTHF) as the methyl donor and reductant in the reaction, yielding dihydrofolate (DHF) as a by-product. This enzymatic reaction provides an intracellular de novo source of dTMP, an essential precursor for DNA biosynthesis.
  Evidence for the pathway: by sequence model
